Text mining of the figure suggests these Homo sapiens genes: MAX, TAB2, CDC42, PARD3, YWHAE, CDC16, PLCB4, MAP2K1

Caption: PPI network of DEGs (a minimum interaction score of 0.15 was applied). Genes are represented by circles. (A) PPI network composed of core genes in chemokine signaling pathway gene set. (B) PPI network composed of core genes and DEGs in MAPK signaling pathway gene set. (C) PPI network composed of core genes and DEGs in cell cycle gene set
Paper: Salinity Stress Mechanisms in Sepia esculenta Larvae Revealed by Integrated Biochemical and Transcriptome Analyses. Yancheng Zhao, et al. Biology (Basel). 2025 Oct;14(10). PMC12561133, F7
Pathway figure: PPI network of DEGs (a minimum interaction score of 0
